Organism: Homo sapiens
Source: HumanCyc (gene list; steps from MetaCyc)

Reactions in order:
1. acetoacetate + H+ => acetone + CO2 (EC 4.1.1.4)
   enzyme: acetoacetate decarboxylase, gene not recorded; evidence: experimental, PMID 4624981. Note: While the enzyme has not been purified from human tissue, the activity was shown to be present in human blood serum, and located in the albumin fraction [PMID 4624981]. The researchers found the following: (I) an optimal activity at pH = 4.5 (2) a low substrate affinity (Ki = 4μM) (3) a temperature coefficient (Q10) of 2.5 in the range 20-40 ° C (4) heat instability at 80° C (5) loss of activity by denaturation with HgCl2 (6) inhibition of enzyme activity by iodoacetate and urea (7) activation of enzyme activity by lactoflavin
2. acetone + NADPH + dioxygen => hydroxyacetone + NADP+ + H2O (EC 1.14.14.1)
   enzyme: acetone monooxygenase, encoded by CYP2E1; located in endoplasmic reticulum membrane
3. H+ + NADPH + methylglyoxal => acetol + NADP+ (EC 1.1.1.-)
   enzyme: acetol monooxygenase, encoded by CYP2E1; located in endoplasmic reticulum membrane; evidence: experimental, PMID 8627510. Note: Cytochrome P450 enzymes comprise a ubiquitous superfamily of heme proteins that oxidatively metabolize a wide variety of endogenous and exogenous compounds [PMID 8845856]. In mammals, the P450s have evolved to become the primary interface for the metabolism of drugs and other xenobiotics [PMID 12387968]. P450 2E1 is one of the most conserved xenobiotic metabolizing P450s in mammals [PMID 15579107] and its substrates include acetone and ethanol, which are also two of its prominent inducers. This protein, which is localizes to the endoplasmic reticulum membrane, is also induced by the diabetic state and by starvation. Some exogenous substrates known to be metabolzied by P450 2E1 include benzene, carbon tetrachloride, ethylene glycol, and nitrosamines, which are premutagens found in cigarette smoke. Due to its many substrates, this enzyme may be involved in such varied processes as gluconeogenesis, hepatic cirrhosis, diabetes, and cancer [PMID 11125071]. The human gene has been isolated and sequenced [PMID 3233219] and several alleles have been described [PMID 9058590, 9918138], The protein has been purified from liver [PMID 3675576, 2587619] and a recombinant protein has been characterized [PMID 8031147]. The protein contains ferric iron, and is stimulated by the presence of cytochrome b [PMID 8031147].
   enzyme: Aldo-keto reductase family 1 member B10, encoded by AKR1B10
   enzyme: methylglyoxal reductase, encoded by AKR1B1; located in extracellular region; evidence: experimental, PMID 1537826. Note: The best substrate was methylglyoxal (kcat = 142 min^-1, kcat/Km = 1.8 x 10^7 M^-1 min^-1). The aldose reductase-catalyzed reduction of methylglyoxal produces 95% acetol and 5% D-lactaldehyde [PMID 1537826]. There are several types of aldose reductases in mammals. This particular enzyme has been purified from human placenta, and its substrate specificity towards trioses, triose phosphates, and related three-carbon aldehydes and ketones was evaluated [PMID 1537826]. The enzyme was able to catalyze the NADPH-dependent reduction of all of the substrates used in the assay.
4. NADP+ + propan-2-ol => NADPH + acetone (EC 1.1.1.80)

Genes (7): CYP2E1, AKR1B10, AKR1B1, CYP2A6, CYP2S1, CYP2U1, CYP4X1

Pathway name: acetone degradation I (to methylglyoxal)

Identifier: PWY-5451
Pathway class: Acetone Degradation
Linked pathways: acetoacetate -> mevalonate degradation; methylglyoxal -> methylglyoxal catabolism
Expected taxonomic range: Mammalia
References: PMID 10424765, 6706932, 6928621, 6389978, 2806080, 3943633, 12726989, 4055750, 963888, 4358273, 4624981

Summary (from the reference record of this pathway):
General Background

There are two main sources for acetone production in organisms: the decarboxylation of acetoacetate (EC 4.1.1.4) and the dehydrogenation of isopropanol (EC 1.1.1.80). Acetoacetate decarboxylation is the major source of acetone in mammals, and arises from either lipolysis or amino acid degradation [PMID 12726989]. Acetoacetate decarboxylation may happen either enzymatically or non-enzymatically. The enzyme responsible for this reaction, acetoacetate decarboxylase, was first identified in the bacterium Clostridium acetobutylicum. However, the existence of this enzymatic activity in mammals, including rat and humans has been documented [PMID 4624981, 963888].

The conversion of isopropanol to acetone is catalyzed by the class I isozymes of the hepatic alcohol dehydrogenase family [PMID 4358273, 12726989]. Over the years, differences in the activity of enzymes from different sources have been noted [PMID 6389978]. For example, horse liver alcohol dehydrogenase could not react with isopropanol [Theorell51].

About This Pathway

Once acetone is formed, it can be metabolized in several pathways. One of these pathways involves its conversion to methylglyoxal in two consecutive steps via acetol as intermediate.

The production of methylglyoxal from acetone was proposed in 1984, based on studies of acetone metabolism in the rat [PMID 6706932]. The possible role of cytochrome P450s in acetone metabolism was recognized in 1980 [PMID 6928621], and cytochrome P450 2E1 was identified as both the acetone and acetol monooxygenases in liver microsomes from rabbit, rat and mouse [PMID 4055750, 3943633, 10424765].

This pathway is inducible, and can be induced by several agents (acetone, ethanol, pyrazole, imidazole, etc.) or under different physiological and pathological circumstances, such as fasting or diabetes mellitus [PMID 2806080].
